beta-Cellobiose (cpd03845) in ModelSEED biochemistry

formula C12H22O11, charge 0, mass 342.0; SMILES OC[C@H]1O[C@@H](O[C@H]2[C@H](O)[C@@H](O)[C@H](O)O[C@@H]2CO)[C@H](O)[C@@H](O)[C@@H]1O; InChIKey GUBGYTABKSRVRQ-QRZGKKJRSA-N

Synonyms: 1-beta-D-Glucopyranosyl-4-beta-D-glucopyranose; 4-O-beta-D-glucopyranosyl-beta-D-glucopyranose; 4-beta-D-glucopyranosyl-D-glucopyranose; D-(+)-Cellobiose; D-Cellobiose; D-cellobiose; beta-D-cellobiose; beta-D-glucosyl-(1->4)-beta-D-glucose

KEGG C06422; MetaCyc CELLOBIOSE

Formed in:
- H2O + Cellotriose <=> beta-D-Glucose + beta-Cellobiose (rxn15203, EC 3.2.1.74)
- H2O => beta-Cellobiose (rxn15377, EC 3.2.1.4)
- H2O + Cellodextrins <=> beta-Cellobiose (rxn18004, EC 3.2.1.91)
- H2O [inside] + ATP [inside] + beta-Cellobiose [outside] => ADP [inside] + Phosphate [inside] + H+ [inside] + beta-Cellobiose [inside] (rxn18484, EC 3.6.3.18)
- H2O [inside] + ATP [inside] + beta-Cellobiose [inside] => ADP [inside] + Phosphate [inside] + H+ [inside] + beta-Cellobiose [outside] (rxn18691, EC 3.6.3.42)
- H2O + Cellotetraose <=> 2 beta-Cellobiose (rxn22766, EC 3.2.1.91)
- beta-Cellobiose [outside] <=> beta-Cellobiose [inside] (rxn29377)
- H+ [outside] + beta-Cellobiose [outside] <=> H+ [inside] + beta-Cellobiose [inside] (rxn29549)
- H2O + Cellodextrins <=> 2 beta-Cellobiose (rxn45962, EC 3.2.1.176, 3.2.1.91)
Consumed in:
- H2O + beta-Cellobiose <=> 2 beta-D-Glucose (rxn15007, EC 3.2.1.21)
- Phosphate + beta-Cellobiose <=> Glucose-1-phosphate + beta-D-Glucose (rxn15098, EC 2.4.1.20)
- ATP + beta-Cellobiose <=> ADP + H+ + cellobiose 6-phoshate (rxn15196, EC 2.7.1.85)
- O2 + beta-Cellobiose => H2O2 + Cellobiose-1,5-lactone (rxn15198, EC 1.1.99.18)
- beta-Cellobiose + A <=> Cellobiose-1,5-lactone + AH2 (rxn15200, EC 1.1.99.18)
- beta-Cellobiose <=> D-Glucosyl-D-mannose (rxn15206, EC 5.1.3.11)
- beta-Cellobiose + C15602 <=> Cellobiose-1,5-lactone + p-Hydroquinone (rxn15323, EC 1.1.99.18)
- beta-Cellobiose + Acceptor <=> Cellobiose-1,5-lactone + Donor-H2 (rxn19278, EC 1.1.99.18)
- beta-Cellobiose => H2O + Cellotetraose (rxn22747, EC 3.2.1.-)
- Phosphoenolpyruvate [inside] + beta-Cellobiose [outside] => Pyruvate [inside] + cellobiose 6-phoshate [inside] (rxn29063)
- H+ [inside] + beta-Cellobiose [outside] + PTSH-PHOSPHORYLATED [inside] <=> cellobiose 6-phoshate [inside] + Protein-Histidines [inside] (rxn41253, EC 2.7.1.205)
- H2O + beta-Cellobiose => 2 D-Glucose (rxn45870)